CRG1 (SGD:S000001252)
GO-CAM causal activity model. Organism: Saccharomyces cerevisiae S288C.

Annotated activities:
- CRG1 has S-adenosylmethionine-dependent methyltransferase activity [PMID 22028670]
- CRG1 has mRNA binding [PMID 20844764]
- CRG1 has methyltransferase activity [PMID 22028670]
- CRG1 acts in lipid homeostasis [PMID 22028670]
Other statements:
- CRG1 has no recorded location [GO_REF:0000015]